A drug

## Efficacy
* Active immunization (pneumococcal)

Name of this drug: Tetravalent meningococcal vaccine (tetanus toxoid conjugate)
KEGG drug D12436
Also called: Menquadfi (TN); Penbraya (TN)

## Classification
* Anatomical Therapeutic Chemical (ATC) classification > J ANTIINFECTIVES FOR SYSTEMIC USE > J07 VACCINES > J07A BACTERIAL VACCINES > J07AH Meningococcal vaccines > J07AH08 Meningococcus A,C,Y,W-135, tetravalent purified polysaccharides antigen conjugated
* Therapeutic category of drugs in Japan > 6  Agents against pathologic organisms and parasites > 63  Biological preparations > 631  Vaccines > 6311  Bacterial vaccines
* New drug approvals in Japan [br08318.html] > Drugs with new active ingredients

## Comment
* N. meningitidis serogroup A,C,W and Y polysaccharide conjugated to tetanus toxoid
* Therapeutic category: 6311
* ATC code: J07AH08
* Product: D12436<JP/US>

## Cross-references
* PubChem: 497620849
